MNXR160320: Omega-6 desaturase (18:2(9Z,12Z)/18:2(9Z,12Z)) (PC sn-2)

Reaction: Phosphatidylcholine(18:2(9Z,12Z)/18:2(9Z,12Z)) (MNXM1093777) + 2 Ferrocytochrome b5 (MNXM726614) + 2 NAD(+) (MNXM8) + 2 H2O (WATER) = Phosphatidylcholine(18:2(9Z,12Z)/18:1(9Z)) (MNXM1093782) + 2 NADH (MNXM10) + 2 Ferricytochrome b5 (MNXM726596) + O2 (MNXM735438)
Not balanced or not checked.
Compounds:
- Phosphatidylcholine(18:2(9Z,12Z)/18:2(9Z,12Z)) (MNXM1093777; biggM:pc182_9_12)
- Ferrocytochrome b5 (MNXM726614; biggM:focytb5)
- NAD(+) (MNXM8; chebi:57540), C21H26N7O14P2, charge -1, SMILES NC(=O)C1=CC=C[N+]([C@@H]2O[C@H](COP(=O)([O-])OP(=O)([O-])OC[C@H]3O[C@@H](N4C=NC5=C4N=CN=C5N)[C@H](O)[C@@H]3O)[C@@H](O)[C@H]2O)=C1
- H2O (WATER; mnx:WATER), H2O, charge 0, SMILES [H]O[H]
- Phosphatidylcholine(18:2(9Z,12Z)/18:1(9Z)) (MNXM1093782; biggM:pc182n61819Z)
- NADH (MNXM10; chebi:57945), C21H27N7O14P2, charge -2, SMILES NC(=O)C1=CN([C@@H]2O[C@H](COP(=O)([O-])OP(=O)([O-])OC[C@H]3O[C@@H](N4C=NC5=C4N=CN=C5N)[C@H](O)[C@@H]3O)[C@@H](O)[C@H]2O)C=CC1
- Ferricytochrome b5 (MNXM726596; biggM:ficytb5)
- O2 (MNXM735438; chebi:15379), O2, charge 0, SMILES O=O

The same reaction in each source database:
- BiGG PCD12DS_LNA_LNA_sn2_c (Omega-6 desaturase (18:2(9Z,12Z)/18:2(9Z,12Z)) (PC sn-2)): 2 H2O H2O + 2 Nicotinamide adenine dinucleotide + 2 Ferrocytochrome b5 + Phosphatidylcholine(18:2(9Z,12Z)/18:2(9Z,12Z)) = 2 Nicotinamide adenine dinucleotide - reduced + O2 O2 + 2 Ferricytochrome b5 + Phosphatidylcholine(18:2(9Z,12Z)/18:1(9Z))
